Svbp (MGI:MGI:1916466)
GO-CAM causal activity model. Organism: Mus musculus.

Annotated activities:
- Svbp acts causally upstream of or within negative regulation of endothelial cell migration [GO_REF:0000008]
- Svbp acts causally upstream of or within protein secretion [GO_REF:0000008]
- Svbp acts causally upstream of or within negative regulation of protein ubiquitination [GO_REF:0000008]
Other statements:
- Svbp (located in apical part of cell) [GO_REF:0000008]